HIGD1B (HIG1 hypoxia inducible domain family, member 1B)
Signalling relations curated in SPIKE. Organism: Homo sapiens.

Interacts with: GCOM1 (Y2H) [PMID 16169070]